E3 ubiquitin ligase: RLIM (ring finger protein, LIM domain interacting)
Species: Homo sapiens
Database: UbiBrowser, known E3 ligase substrates
Description: E3 family: RING

Substrates (15):
- LMO2 (LIM domain only 2): RLIM is an E3 ubiquitin ligase that leads to the ubiquitination and degradation of several transcription regulators, such as LMO2, LMO4, LHX2, LHX3, LDB1 and the telomeric protein TRF1; PMID 31801865
- TP53 (tumor protein p53): We further observed that TRIM28 regulates the ubiquitin ligases RLIM and MDM2 to target the p53 levels during lung tumorigenesis; PMID 33328571
- ZFP42 (ZFP42 zinc finger protein): PMID 22596162
- TERF1 (telomeric repeat binding factor 1): RLIM is an E3 ubiquitin ligase that leads to the ubiquitination and degradation of several transcription regulators, such as LMO2, LMO4, LHX2, LHX3, LDB1 and the telomeric protein TRF1; PMID 31801865
- MDM2 (MDM2 proto-oncogene): PMID 26926424
- BRF1 (BRF1 general transcription factor IIIB subunit): RNF12 catalyzes BRF1 ubiquitination and regulates RNA polymerase III-dependent transcription; PMID 30413534
- LMO4 (LIM domain only 4): RLIM is an E3 ubiquitin ligase that leads to the ubiquitination and degradation of several transcription regulators, such as LMO2, LMO4, LHX2, LHX3, LDB1 and the telomeric protein TRF1; PMID 31801865
- LDB1 (LIM domain binding 1): Finally, SSBP2 was demonstrated to inhibit Ldb1 and Lmo2 interaction with the E3 ubiquitin ligase RLIM, prevent RLIM-mediated Ldb1 ubiquitination, and protect Ldb1 and Lmo2 from proteasomal degradation; PMID 17437998
- LHX2 (LIM homeobox 2): RLIM is an E3 ubiquitin ligase that leads to the ubiquitination and degradation of several transcription regulators, such as LMO2, LMO4, LHX2, LHX3, LDB1 and the telomeric protein TRF1; PMID 31801865
- LHX3 (LIM homeobox 3): RLIM is an E3 ubiquitin ligase that leads to the ubiquitination and degradation of several transcription regulators, such as LMO2, LMO4, LHX2, LHX3, LDB1 and the telomeric protein TRF1; PMID 31801865
- LIMK1 (LIM domain kinase 1): Also polyubiquitinated by RLIM (By similarity)
- LDB2 (LIM domain binding 2): Ubiquitinated by RLIM/RNF12, leading to its degradation by the proteasome (By similarity)
- HDAC2 (histone deacetylase 2): Ubc8 gene expression is induced by both VPA and TSA, whereas only TSA simultaneously reduces RLIM protein levels and therefore fails to induce HDAC2 degradation; PMID 12840003
- RLIM (ring finger protein, LIM domain interacting): PMID 31801865
- STMN1 (stathmin 1): Here we identified the Rlim, a Ring H2 zinc finger protein with intrinsic ubiquitin ligase activity, as a Stathmin-interacting protein that could increase Stathmin turnover through binding with this targeted protein and then induce its degradation by proteasome in a ubiquitin-dependent manner; PMID 24686088
